Target: POFUT2
Organism: Homo sapiens
Identifier: Q9Y2G5
Protein name: GDP-fucose protein O-fucosyltransferase 2

Regulation collected from pathway and interaction resources:
AR (Androgen receptor) regulates transcription of POFUT2 [HTRIdb; PMID 20610535]
ESR1 (Estrogen receptor) regulates transcription of POFUT2 [HTRIdb; PMID 18414489]

Intercellular roles and location: intracellular